MNXR206693: reaction in the MetaNetX namespace

Reaction: NADH (MNXM10) + 3-oxo-8(R)-hydroxy-hexadeca-6E,10Z-dienoate (MNXM1560374) + H(+) (MNXM1) = 3(S),8(S)-dihydroxy-6E,10Z-hexadecadienoate (MNXM1560380) + NAD(+) (MNXM8)
Mass and charge balanced.
Compounds:
- NADH (MNXM10; chebi:57945), C21H27N7O14P2, charge -2, SMILES NC(=O)C1=CN([C@@H]2O[C@H](COP(=O)([O-])OP(=O)([O-])OC[C@H]3O[C@@H](N4C=NC5=C4N=CN=C5N)[C@H](O)[C@@H]3O)[C@@H](O)[C@H]2O)C=CC1
- 3-oxo-8(R)-hydroxy-hexadeca-6E,10Z-dienoate (MNXM1560374; vmhM:CE5309), C16H25O4, charge -1, SMILES CCCCC/C=C\CC(O)/C=C/CCC(=O)CC(=O)[O-]
- H(+) (MNXM1; mnx:PROTON), H, charge 1, SMILES [H+]
- 3(S),8(S)-dihydroxy-6E,10Z-hexadecadienoate (MNXM1560380; vmhM:CE5318), C16H27O4, charge -1, SMILES CCCCC/C=C\C[C@H](O)/C=C/CCC(O)CC(=O)[O-]
- NAD(+) (MNXM8; chebi:57540), C21H26N7O14P2, charge -1, SMILES NC(=O)C1=CC=C[N+]([C@@H]2O[C@H](COP(=O)([O-])OP(=O)([O-])OC[C@H]3O[C@@H](N4C=NC5=C4N=CN=C5N)[C@H](O)[C@@H]3O)[C@@H](O)[C@H]2O)=C1

The same reaction in each source database:
- VMH RE3387M: Nicotinamide adenine dinucleotide + 3(S),8(R)-dihydroxy-6E,10Z-hexadecadienoate => h + Nicotinamide adenine dinucleotide - reduced + 3-oxo-8(R)-hydroxy-hexadeca-6E,10Z-dienoate
